Caption: Frequency-specific framework of inhibitory control and its proposed link to impulsivity vulnerability spectrum. (A) The hypothesized two-step process of inhibitory control illustrates frequency-specific neural pathways. Step 1 involves early fast-response inhibition mediated by low gamma (30–50 Hz) activity within rIFG and preSMA. Step 2 reflects later, sustained behavioral control supported by beta-band (13–30 Hz) synchrony between preSMA and the lM1. (B) M1 and M2 jointly characterize a gradient of inhibitory vulnerability across diagnostic groups. As abnormalities in both the neurophysiological model (M1) and behavioral model (M2) progressively increase, inhibitory control declines and impulsivity rises—from healthy controls (HCs), to first-degree relatives (FDR), to first-episode schizophrenia (FES) patients. Abbreviations: rIFG, right inferior frontal gyrus; preSMA, pre-supplementary motor area; lM1, left primary motor cortex; M1, MEG-based neurophysiological model (Model 1); M2, non-imaging behavioral model (Model 2)
Paper: Dual-pathway inhibitory dysfunction in schizophrenia: MEG and behavioral markers for risk stratification. Yinglin Han, et al. J Psychiatry Neurosci. 2026;51(NA). PMC13220233, F1
Pathway figure: Frequency-specific framework of inhibitory control and its proposed link to impulsivity vulnerability spectrum
